Escherichia coli str. B substr. BL21(DE3) (BioModels MODEL2408040002): Glycolysis / Gluconeogenesis
Organism: Escherichia coli
10 reactions and 17 genes.
The model assigns no subsystems; reactions are grouped by the KEGG pathway of their KEGG reaction, so a group may be only a fragment of its pathway.

1. Phosphoenolpyruvate carboxykinase, EC 4.1.1.49
   ATP + Oxaloacetate => ADP + CO2 + Phosphoenolpyruvate  (cytosol)
   Genes: pck

2. Pyruvate kinase, EC 2.7.1.40
   ADP + H+ + Phosphoenolpyruvate => ATP + Pyruvate  (cytosol)
   Genes: pykA or pykF

3. Enolase, EC 4.2.1.11
   D-Glycerate 2-phosphate <=> H2O + Phosphoenolpyruvate  (cytosol)
   Genes: eno

4. Alcohol dehydrogenase (ethanol), EC 1.1.1.1, 1.1.1.71
   Ethanol + NAD+ <=> Acetaldehyde + H+ + NADH  (cytosol)
   Genes: adhE or adhP

5. Aldehyde dehydrogenase (acetaldehyde, NADP), EC 1.2.1.-, 1.2.1.4, 1.2.1.5
   Acetaldehyde + H2O + NADP+ => Acetate + 2 H+ + NADPH  (cytosol)
   Genes: ybbO or yqhD or aldB or yghA or ahr

6. Acetyl-CoA synthetase, EC 6.2.1.1
   Acetate + ATP + CoA => Acetyl-CoA + AMP + Diphosphate  (cytosol)
   Genes: acs

7. Phosphoglycerate mutase, EC 5.4.2.1, 5.4.2.11, 5.4.2.12
   D-Glycerate 2-phosphate <=> 3-Phospho-D-glycerate  (cytosol)
   Genes: gpmA or gpmM

8. Phosphoglycerate kinase, EC 2.7.2.3
   3-Phospho-D-glycerate + ATP <=> 3-Phospho-D-glyceroyl phosphate + ADP  (cytosol)
   Genes: pgk

9. Glyceraldehyde-3-phosphate dehydrogenase, EC 1.2.1.12, 1.2.1.59
   Glyceraldehyde 3-phosphate + NAD+ + Phosphate <=> 3-Phospho-D-glyceroyl phosphate + H+ + NADH  (cytosol)
   Genes: gapA

10. Triose-phosphate isomerase, EC 5.3.1.1
   Dihydroxyacetone phosphate <=> Glyceraldehyde 3-phosphate  (cytosol)
   Genes: tpiA

Genes: acs, pck, pykA, pykF, eno, pgk, adhE, adhP, ybbO, yqhD, aldB, yghA, ahr, gapA, gpmA, gpmM, tpiA